Curated chemical-gene interactions, Comparative Toxicogenomics Database
Organism: Danio rerio

Interactions in context:
- the compound inhibits the reaction [Lovastatin results in increased expression of FBXO32 mRNA] (PMID 19406843)
- the compound inhibits the reaction [Lovastatin results in increased expression of FBXO32 protein] (PMID 19406843)

Compound: geranylgeranyl pyrophosphate (MeSH C002963)
